# BCCIP
Organism: Homo sapiens
Identifier: Q9P287
Protein name: BRCA2 and CDKN1A-interacting protein

Regulation collected from pathway and interaction resources:
1. Binding partners, no direction known: BRCA2 [HPRD, Lit-BM-17, SPIKE; PMID 11313963]; CAPZB [HPRD, SPIKE; PMID 16169070]; EIF6 [HINT, SPIKE; PMID 17353931, 33961781]; H2BC15 [HPRD, SPIKE; PMID 16189514]; ITSN2 [HPRD, SPIKE; PMID 16169070]; PTN [HPRD, SPIKE; PMID 16169070, 16713569]; RAD51 [BioGRID, HPRD; PMID 27694622, 15713648]; RPL23 [HINT, HPRD, HuRI, IntAct, SPIKE; PMID 33961781, 16189514, 25416956, 32296183]; TENT5A [HINT, HPRD, Lit-BM-17, SPIKE; PMID 26496610, 33961781, 37018411, 15231748, 16713569]

Intercellular roles and location: intracellular